Class B1 GPCR signaling pathways
Insights into the structural dynamics of the secretin family (class B1) G protein-coupled receptors. Ting Liu, et al. J Biol Chem. 2025 Aug;301(8). PMC12340439, F2

Class B1 GPCR signaling pathways. The two primary GPCR signaling pathways are shown: the G protein-dependent signaling pathway (left) and the β-arrestin pathway (right). In the G protein-dependent pathway, ligand binding induces a conformational change in the receptor, facilitating the exchange of GDP for GTP on the Gα subunit. This exchange leads to the dissociation of the Gα subunit from the Gβγ complex, enabling both components to activate distinct downstream signaling cascades. The Gα subunit signals through various effectors depending on its subtype, while the Gβγ subunit contributes to signaling by regulating ion channels and recruiting signaling proteins. In the β-arrestin pathway, the activated receptor recruits G protein-coupled receptor kinases (GRKs), leading to the phosphorylation of intracellular serine and threonine residues and creating a binding site for β-arrestin. The binding of β-arrestin sterically hinders further G protein coupling, leading to receptor desensitization and inhibition of G protein-mediated signaling. The Figure was created with BioRender. CALCRL: Calcitonin receptor-like receptor; CRHR1: Corticotropin-releasing hormone receptor 1; CRHR2: Corticotropin-releasing hormone receptor 2; CTR: Calcitonin receptor; ECD: Extracellular Domain; GCGR: Glucagon receptor; GHRHR: Growth hormone-releasing hormone receptor; GIPR: Gastric inhibitory polypeptide receptor; GIRK: G Protein-Activated Inwardly Rectifying Potassium Channel; GLP-1R: Glucagon-like peptide-1 receptor; GLP-2R: Glucagon-like peptide-2 receptor; GRK: G Protein-Coupled Receptor Kinase; MAPK: Mitogen-Activated Protein Kinase; PAC1R: Pituitary adenylate cyclase-activating polypeptide receptor; PTH1R: Parathyroid hormone 1 receptor; PTH2R: Parathyroid hormone 2 receptor; SCTR: Secretin receptor; TMD: Transmembrane Domain; VIPR1: Vasoactive intestinal peptide receptor 1; VIPR2: Vasoactive intestinal peptide receptor 2

Automatic matches of the figure's words to Homo sapiens gene names (unchecked): ECD, GCGR, GIPR, PTH1R, GLP2R, CALCRL, CRHR1, CRHR2, VIPR1, VIPR2, PTH2R, SCTR, GHRHR
